L-leucine biosynthesis in Picrophilus torridus (strain ATCC 700027 / DSM 9790 / JCM 10055 / NBRC 100828 / KAW 2/3)

Class: Amino-acid biosynthesis

Sub-pathway: L-leucine from 3-methyl-2-oxobutanoate
Step 2 of 4: 3-isopropylmalate dehydratase large subunit, gene leuC (PTO0912), UniProt Q6L0K5, EC 4.2.1.33
  (2R,3S)-3-isopropylmalate = (2S)-2-isopropylmalate [RHEA:32287]
  Cofactors: [4Fe-4S] cluster
  Evidence for the pathway: by sequence model
